Pathway figure: IgA vasculitis update: Epidemiology, pathogenesis, and biomarkers
Paper: IgA vasculitis update: Epidemiology, pathogenesis, and biomarkers. Liyun Xu, et al. Front Immunol. 2022;13:921864. PMC9574357, F2
Automatic matches of the figure's words to Homo sapiens gene names (unchecked): LIF, TLR7, TLR9, MYD88, CAT, GALNT2, CA3, CA1, GAL

Caption: The production and major regulatory mechanisms of Gd-IgA1. (1) B cells in the mucosa differentiate into IgA1-secreting plasma cells and produce IgA1 through class switching in a T-cell-dependent or T-cell-independent manner when stimulated by pathogens, such as bacterium and virus. Then, the abnormal activation of signaling pathways promotes the production of Gd-IgA1 through altering the expression and activity of the key glycosyltransferases. Potential signaling pathways involved are mainly below: IL-6 activates the STAT3 pathway via binding to its gp130 receptor; LIF binds the LIF-R/gp130 receptor and activates the STAT1 pathway; TLRs (TLR7/TLR9) activation induce production of IL-6 and APRIL, which function synergistically to promote the generation of Gd-IgA1; BAFF or APRIL signaling through the BAFF receptors, such as TACI, BAFF-R, BCMA prevents degradation of NF-κB and influence the O-glycosylation of IgA1. (2) The structure and O-glycosylation process of IgA1. IgA1 has O-glycans located in the unique hinge region, with 3 to 6 O-glycosylation sites consisting of serine or threonine residues. The low expression of GALNT2, C1GALT1, and COSMC, and upregulation of ST6GalNac2 can hinder the IgA1 glycosylation process, resulting in the exposure of terminal GalNac residues and overproduction of Gd-IgA1.
